Operon: aldB
Organism: Escherichia coli K-12 MG1655
Source: RegulonDB 14.5
Location: 3754973-3756511, reverse strand
Promoter sequences: the transcription start is the capital letter

Genes in order:
1. aldB (b3588): aldehyde dehydrogenase B

Transcription units:
- aldB, from promoter aldBp (sigma38), start -24 from aldB, sequence gctgtcgtaaagctgttaccgactggcgaagatttcgccagtcacgtctacccttgttatAcctcacaccgcaaggagacg; activated by CRP-cyclic-AMP; repressed by Fis; ends at a mapped terminator. Weak evidence, PMID 7768815.
